Regulon: NorR regulon
Species: Shewanella piezotolerans WP3
Database: RegPrecise 3
Biological process: Nitrosative stress response
Effector: Nitric oxide
Regulator family: Fis
Regulator locus tag: swp_4282, swp_0832
Regulog: NorR - Shewanellaceae
Regulator type: Transcription factor
Regulation mode: activator (repressor)
Size: 8 genes in 5 operons
Method: comparative genomics reconstruction; positions are relative to the first gene's start codon

Regulated operons:
- norB. Sites: CATTGTCAAAAAGACACTT at -173 (score 5.2); TAGTGTCATATGGACACAC at -155 (score 4.8); CATTGTCTTTATGACAACC at -131 (score 5.1). Genes: norB (swp_0833): Nitric-oxide reductase (EC 1.7.99.7), quinol-dependent.
- norV-norW. Sites: CTTTGTCATAAAGACTCGG at -207 (score 4); GGGTGTCTTAATGACATAG at -182 (score 4.2); GAGTGTCTTTATGATACTT at -162 (score 4.5); TGTTGTCATTATTACAATT at -138 (score 5.1). Genes: norV (swp_1079): Anaerobic nitric oxide reductase flavorubredoxin; norW (swp_1080): Nitric oxide reductase FlRd-NAD(+) reductase (EC 1.18.1.-).
- norR2. Sites: TGTAGTCATAATGACTACG at -118 (score 5.1); TGTAGTCATTATGACTCAT at -93 (score 4.8). Genes: norR2 (swp_4282): anaerobic nitric oxide reductase transcription regulator, Fis family.
- swp_4283-nnrS2-hmp2. Sites: ATGAGTCATAATGACTACA at -156 (score 4.8); CGTAGTCATTATGACTACA at -131 (score 5.1). Genes: swp_4283: hypothetical protein; nnrS2 (swp_4284): NnrS protein involved in response to NO; hmp2 (swp_4285): Flavohemoprotein (Hemoglobin-like protein) (Flavohemoglobin) (Nitric oxide dioxygenase) (EC 1.14.12.17).
- norR. Sites: AACAGTATATTTGACACTG at -105 (score 4.2); TAATGTCAAAAAGACAAAA at -72 (score 4.9). Genes: norR (swp_0832): anaerobic nitric oxide reductase transcription regulator, Fis family.
